Transport, extracellular in Homo sapiens (part 12 of 15)
Subsystem of Recon3D, a genome-scale metabolic model of Homo sapiens. It holds 2651 reactions and 291 genes.

1880. ATP-binding Cassette (ABC) TCDB:3.A.1.211.1
   ATP [cytosol] + Dihomo-gamma-linolenic acid (n-6) [cytosol] + H2O [cytosol] -> ADP [cytosol] + Dihomo-gamma-linolenic acid (n-6) [extracellular space] + H+ [cytosol] + Phosphate [cytosol]
   Genes: ABCA1

1881. Fatty acid transport via diffusion
   Eicosatetranoic acid [extracellular space] <-> Eicosatetranoic acid [cytosol]

1882. HMR 0359
   ATP [cytosol] + Eicosatetranoic acid [cytosol] + H2O [cytosol] -> ADP [cytosol] + Eicosatetranoic acid [extracellular space] + H+ [cytosol] + Phosphate [cytosol]
   Genes: ABCA1

1883. Fatty acid transport via diffusion
   Elaidic acid [extracellular space] <-> Elaidic acid [cytosol]
   Genes: SLC27A2

1884. ATP-binding Cassette (ABC) TCDB:3.A.1.211.1
   ATP [cytosol] + Elaidic acid [cytosol] + H2O [cytosol] -> ADP [cytosol] + Elaidic acid [extracellular space] + H+ [cytosol] + Phosphate [cytosol]
   Genes: ABCA1

1885. Fatty acid electroneutral transport
   Hexadecanoate (n-C16:0) [cytosol] + Sodium [cytosol] <-> Hexadecanoate (n-C16:0) [extracellular space] + Sodium [extracellular space]
   Genes: SLC27A1 or SLC27A4 or SLC27A1 or SLC27A3

1886. Hexadecanoate  n C160  transport in via uniport
   Hexadecanoate (n-C16:0) [extracellular space] <-> Hexadecanoate (n-C16:0) [cytosol]
   Genes: SLC27A5

1887. ATP-binding Cassette (ABC) TCDB:3.A.1.211.1
   ATP [cytosol] + H2O [cytosol] + Hexadecanoate (n-C16:0) [cytosol] -> ADP [cytosol] + H+ [cytosol] + Hexadecanoate (n-C16:0) [extracellular space] + Phosphate [cytosol]
   Genes: ABCA1

1888. Uptake of Hexadecanoate by the enterocytes, EC 6.2.1.3
   ATP [cytosol] + CoA [cytosol] + Hexadecanoate (n-C16:0) [extracellular space] -> AMP [cytosol] + Palmitoyl-CoA (n-C16:0CoA) [cytosol] + Diphosphate [cytosol]
   Genes: SLC27A4

1889. Fatty acid transport via diffusion
   Hexacosanoate n C260 [extracellular space] <-> Hexacosanoate n C260 [cytosol]

1890. HMR 0343
   ATP [cytosol] + H2O [cytosol] + Hexacosanoate n C260 [cytosol] -> ADP [cytosol] + H+ [cytosol] + Hexacosanoate n C260 [extracellular space] + Phosphate [cytosol]
   Genes: ABCA1

1891. Fatty acid transport via diffusion
   Heptadecanoate C170 [extracellular space] <-> Heptadecanoate C170 [cytosol]

1892. HMR 0239
   ATP [cytosol] + H2O [cytosol] + Heptadecanoate C170 [cytosol] -> ADP [cytosol] + H+ [cytosol] + Heptadecanoate C170 [extracellular space] + Phosphate [cytosol]
   Genes: ABCA1

1893. Fatty acid electroneutral transport
   Lignoceric acid [cytosol] + Sodium [cytosol] <-> Lignoceric acid [extracellular space] + Sodium [extracellular space]
   Genes: SLC27A5 or SLC27A2

1894. Lignocerate Transport by FATP
   ATP [cytosol] + CoA [cytosol] + Lignoceric acid [extracellular space] -> AMP [cytosol] + Diphosphate [cytosol] + Tetracosanoyl CoA n C240CoA [cytosol]
   Genes: SLC27A1 or SLC27A2

1895. Fatty acid transport via diffusion
   Lignoceric acid [extracellular space] <-> Lignoceric acid [cytosol]
   Genes: SLC27A2

1896. ATP-binding Cassette (ABC) TCDB:3.A.1.211.1
   ATP [cytosol] + H2O [cytosol] + Lignoceric acid [cytosol] -> ADP [cytosol] + H+ [cytosol] + Lignoceric acid [extracellular space] + Phosphate [cytosol]
   Genes: ABCA1

1897. Fatty acid transport via diffusion
   Linoelaidic acid (all trans C18:2) [extracellular space] <-> Linoelaidic acid (all trans C18:2) [cytosol]

1898. HMR 0277
   ATP [cytosol] + H2O [cytosol] + Linoelaidic acid (all trans C18:2) [cytosol] -> ADP [cytosol] + H+ [cytosol] + Linoelaidic acid (all trans C18:2) [extracellular space] + Phosphate [cytosol]
   Genes: ABCA1

1899. Linoleic acid (n-C18:2) transport in via diffusion
   Linoleic acid (all cis C18:2) n-6 [extracellular space] <-> Linoleic acid (all cis C18:2) n-6 [cytosol]
   Genes: SLC27A5

1900. ATP-binding Cassette (ABC) TCDB:3.A.1.211.1
   ATP [cytosol] + H2O [cytosol] + Linoleic acid (all cis C18:2) n-6 [cytosol] -> ADP [cytosol] + H+ [cytosol] + Linoleic acid (all cis C18:2) n-6 [extracellular space] + Phosphate [cytosol]
   Genes: ABCA1

1901. Uptake of linoleic acid by the enterocytes
   ATP [cytosol] + CoA [cytosol] + Linoleic acid (all cis C18:2) n-6 [extracellular space] -> AMP [cytosol] + Linoleic coenzyme A [cytosol] + Diphosphate [cytosol]
   Genes: SLC27A4

1902. Transport of 3, 4-Dihydroxyphenylethanol via Passive Diffusion
   3,4-Dihydroxyphenylethanol [extracellular space] <-> 3,4-Dihydroxyphenylethanol [cytosol]

1903. Transport of 3-Methyl-Glutarate
   3-Methyl-Glutarate [cytosol] -> 3-Methyl-Glutarate [extracellular space]

1904. Transport of Propionyl-Glycine, Extracellular
   Propionyl-Glycine [cytosol] -> Propionyl-Glycine [extracellular space]

1905. HMR 1897
   ATP [endoplasmic reticulum] + Bilirubin monoglucuronide [endoplasmic reticulum] + H2O [endoplasmic reticulum] -> ADP [endoplasmic reticulum] + Bilirubin monoglucuronide [extracellular space] + H+ [endoplasmic reticulum] + Phosphate [endoplasmic reticulum]
   Genes: ABCC2 or ABCC1

1906. HMR 0770
   Glucocerebroside (homo sapiens) [cytosol] <-> Glucocerebroside (homo sapiens) [extracellular space]
   Genes: GLTP

1907. Endocytosis of Glucosylceramide
   ATP [golgi apparatus] + Glucocerebroside (homo sapiens) [extracellular space] + H2O [golgi apparatus] -> ADP [golgi apparatus] + Glucocerebroside (homo sapiens) [golgi apparatus] + H+ [golgi apparatus] + Phosphate [golgi apparatus]

1908. Vesicle Transport of Glucosylceramide from Golgi to Extracellular
   Glucocerebroside (homo sapiens) [golgi apparatus] -> Glucocerebroside (homo sapiens) [extracellular space]

1909. Endocytosis of Glucosylceramide
   ATP [lysosome] + Glucocerebroside (homo sapiens) [extracellular space] + H2O [lysosome] -> ADP [lysosome] + Glucocerebroside (homo sapiens) [lysosome] + H+ [lysosome] + Phosphate [lysosome]

1910. Succinate transport via sodium symport
   3 Sodium [extracellular space] + Succinate [extracellular space] -> 3 Sodium [cytosol] + Succinate [cytosol]
   Genes: SLC13A3

1911. Succinate transport via sodium symport
   2 Sodium [extracellular space] + Succinate [extracellular space] <-> 2 Sodium [cytosol] + Succinate [cytosol]
   Genes: SLC13A2

1912. Citrate transport via sodium symport (1:3)
   Citrate [extracellular space] + 3 Sodium [extracellular space] -> Citrate [cytosol] + 3 Sodium [cytosol]
   Genes: SLC7A6 or SLC13A3

1913. HMR 6362
   Deoxyuridine [extracellular space] + 2 Sodium [extracellular space] -> Deoxyuridine [cytosol] + 2 Sodium [cytosol]
   Genes: SLC28A3

1914. HMR 6365
   Deoxyinosine [extracellular space] + 2 Sodium [extracellular space] -> Deoxyinosine [cytosol] + 2 Sodium [cytosol]
   Genes: SLC28A3

1915. Deoxyinosine transport via diffusion
   Deoxyinosine [extracellular space] <-> Deoxyinosine [cytosol]
   Genes: SLC29A2

1916. HMR 7173
   DsT antigen g [cytosol] <-> DsT antigen g [extracellular space]

1917. HMR 7898
   ITP [cytosol] <-> ITP [extracellular space]

1918. HMR 7900
   DITP(4-) [cytosol] <-> DITP(4-) [extracellular space]

1919. HMR 7906
   Dihydroneopterin [cytosol] <-> Dihydroneopterin [extracellular space]

1920. Galactose transport via sodium symport
   D-Galactose [extracellular space] + 2 Sodium [extracellular space] -> D-Galactose [cytosol] + 2 Sodium [cytosol]
   Genes: SLC5A1

1921. HMR 9175
   Itaconate [cytosol] <-> Itaconate [extracellular space]

1922. HMR 9184
   Adenosine-5'-Diphosphate-D-Mannose [cytosol] <-> Adenosine-5'-Diphosphate-D-Mannose [extracellular space]

1923. HMR 9187
   D-Glucose 1,6-Bisphosphate [cytosol] <-> D-Glucose 1,6-Bisphosphate [extracellular space]

1924. HMR 9188
   Hyodesoxycholic Acid [cytosol] <-> Hyodesoxycholic Acid [extracellular space]

1925. HMR 8023
   Peptidyl-L-lysine [cytosol] <-> Peptidyl-L-lysine [extracellular space]

1926. HMR 8374
   Chtn c [cytosol] <-> Chtn c [extracellular space]

1927. HMR 9189
   Glycodeoxycholic Acid [cytosol] <-> Glycodeoxycholic Acid [extracellular space]

1928. HMR 8567
   Maltodecaose [cytosol] <-> Maltodecaose [extracellular space]

1929. HMR 9608
   Lipoate [extracellular space] + 2 Sodium [extracellular space] -> Lipoate [cytosol] + 2 Sodium [cytosol]
   Genes: SLC5A6

1930. Na+/succinate symporter
   Sodium [extracellular space] + Succinate [extracellular space] -> Sodium [cytosol] + Succinate [cytosol]
   Genes: SLC13A2

1931. HMR 9619
   Creatinine [extracellular space] + H+ [extracellular space] -> Creatinine [cytosol] + H+ [cytosol]
   Genes: SLC47A1 or SLC47A2

1932. Transport of Creatinine
   Creatinine [extracellular space] <-> Creatinine [cytosol]

1933. Glucuronidated Compound Transport (CA-24G)
   Cholic acid-24glucuronide, CA-24G [cytosol] <-> Cholic acid-24glucuronide, CA-24G [endoplasmic reticulum]

1934. HMR 9635
   Glycophosphatidylinositol (GPI) signal sequence (C-terminal peptide) [cytosol] <-> Glycophosphatidylinositol (GPI) signal sequence (C-terminal peptide) [extracellular space]

1935. HMR 9638
   4-Aminobutanal [cytosol] <-> 4-Aminobutanal [extracellular space]

1936. HMR 9720
   Dolichol, human liver homolog [cytosol] -> Dolichol, human liver homolog [extracellular space]

1937. Glucuronidated bile acid excretion (CDCA-24G)
   ATP [cytosol] + Chenodeoxycholic acid-24glucuronide, CDCA-24G [cytosol] + H2O [cytosol] -> ADP [cytosol] + Chenodeoxycholic acid-24glucuronide, CDCA-24G [extracellular space] + H+ [cytosol] + Phosphate [cytosol]
   Genes: ABCC3 or ABCB11 or ABCC3 or ABCC3 or ABCC2 or ABCG2

1938. HMR 9640
   Galactosyl glucosyl ceramide [cytosol] <-> Galactosyl glucosyl ceramide [extracellular space]

1939. Lactosylceramide Endocytosis
   Galactosyl glucosyl ceramide [extracellular space] -> Galactosyl glucosyl ceramide [lysosome]

1940. Lactosylceramide Endocytosis
   Galactosyl glucosyl ceramide [extracellular space] -> Galactosyl glucosyl ceramide [golgi apparatus]

1941. HMR 9642
   ADPribose 2'-phosphate [cytosol] <-> ADPribose 2'-phosphate [extracellular space]

1942. HMR 9644
   (Gal)4 (Glc)1 (GlcNAc)3 (LFuc)2 (Cer)1 [cytosol] <-> (Gal)4 (Glc)1 (GlcNAc)3 (LFuc)2 (Cer)1 [extracellular space]

1943. HMR 9647
   V3(Neuac)2-Gb5Cer ((Gal)3 (GalNAc)1 (Glc)1 (Neu5Ac)2 (Cer)1) [cytosol] <-> V3(Neuac)2-Gb5Cer ((Gal)3 (GalNAc)1 (Glc)1 (Neu5Ac)2 (Cer)1) [extracellular space]

1944. HMR 9648
   ((N-acetyl-D-glucosaminyl)5-(alpha-D-mannosyl)2-beta-D-mannosyl-diacetylchitobiosyl)-L-asparagine (protein) [cytosol] <-> ((N-acetyl-D-glucosaminyl)5-(alpha-D-mannosyl)2-beta-D-mannosyl-diacetylchitobiosyl)-L-asparagine (protein) [extracellular space]

1945. HMR 9656
   4 hydroxy retinoic acid [cytosol] <-> 4 hydroxy retinoic acid [extracellular space]

1946. HMR 9661
   Core7 g [cytosol] <-> Core7 g [extracellular space]

1947. HMR 9663
   ({[(mannosyl),(phosphoethanolaminyl)]-dimannosyl},{phosphoethanolaminyl})-mannosyl-glucosaminyl-acylphosphatidylinositol-Protein (M4B) [cytosol] <-> ({[(mannosyl),(phosphoethanolaminyl)]-dimannosyl},{phosphoethanolaminyl})-mannosyl-glucosaminyl-acylphosphatidylinositol-Protein (M4B) [extracellular space]

1948. Glucuronidated bile acid excretion (HDCA-24G)
   ATP [cytosol] + H2O [cytosol] + Hyodeoxycholic acid-24glucuronide, HDCA-24G [cytosol] -> ADP [cytosol] + H+ [cytosol] + Hyodeoxycholic acid-24glucuronide, HDCA-24G [extracellular space] + Phosphate [cytosol]
   Genes: ABCC3 or ABCB11 or ABCC3 or ABCC3 or ABCC2 or ABCG2

1949. Glucuronidated Compound Transport (HDCA-24G)
   Hyodeoxycholic acid-24glucuronide, HDCA-24G [cytosol] <-> Hyodeoxycholic acid-24glucuronide, HDCA-24G [endoplasmic reticulum]
   Genes: unknown gene

1950. Glucuronidated Compound Transport (HDCA-6G)
   Hyodeoxycholic acid-6glucuronide, HDCA-6G [cytosol] <-> Hyodeoxycholic acid-6glucuronide, HDCA-6G [endoplasmic reticulum]

1951. Glucuronidated Compound Transport (HCA-24G)
   Hyocholic acid-24glucuronide, HCA-24G [cytosol] <-> Hyocholic acid-24glucuronide, HCA-24G [endoplasmic reticulum]

1952. Glucuronidated bile acid excretion (HCA-6G)
   ATP [cytosol] + H2O [cytosol] + Hyocholic acid-6glucuronide, HCA-6G [cytosol] -> ADP [cytosol] + H+ [cytosol] + Hyocholic acid-6glucuronide, HCA-6G [extracellular space] + Phosphate [cytosol]
   Genes: ABCC3 or ABCB11 or ABCC3 or ABCC3 or ABCC2 or ABCG2

1953. Glucuronidated Compound Transport (HCA-6G)
   Hyocholic acid-6glucuronide, HCA-6G [cytosol] <-> Hyocholic acid-6glucuronide, HCA-6G [endoplasmic reticulum]

1954. Glucuronidated bile acid excretion (LCA-24G)
   ATP [cytosol] + H2O [cytosol] + Lithocholic acid-24glucuronide, CDCA-24G [cytosol] -> ADP [cytosol] + H+ [cytosol] + Lithocholic acid-24glucuronide, CDCA-24G [extracellular space] + Phosphate [cytosol]
   Genes: ABCC3 or ABCB11 or ABCC3 or ABCC3 or ABCC2 or ABCG2

1955. Glucuronidated Compound Transport (LCA-24G)
   Lithocholic acid-24glucuronide, CDCA-24G [cytosol] <-> Lithocholic acid-24glucuronide, CDCA-24G [endoplasmic reticulum]

1956. 1A25HVITD2t
   1-alpha,25-Dihydroxyvitamin D2 [cytosol] <-> 1-alpha,25-Dihydroxyvitamin D2 [extracellular space]

1957. Xenobiotic transport
   4-Nitrophenyl sulfate [extracellular space] <-> 4-Nitrophenyl sulfate [cytosol]

1958. 3,4-Dihydroxyphenylethyleneglycol transport (diffusion)
   3,4-Dihydroxyphenylethyleneglycol [cytosol] <-> 3,4-Dihydroxyphenylethyleneglycol [extracellular space]

1959. 3MLDA extracellular transport via diffusion
   3-Methylimidazoleacetic acid [cytosol] <-> 3-Methylimidazoleacetic acid [extracellular space]

1960. Xenobiotic transport
   4mtolbutamide c [extracellular space] <-> 4mtolbutamide c [cytosol]

1961. Xenobiotic transport
   4-Nitrophenol [extracellular space] <-> 4-Nitrophenol [cytosol]

1962. Glucuronidated compound transport
   5alpha-Dihydrotestosterone glucuronide [cytosol] + ATP [cytosol] + H2O [cytosol] -> 5alpha-Dihydrotestosterone glucuronide [extracellular space] + ADP [cytosol] + H+ [cytosol] + Phosphate [cytosol]
   Genes: ABCC1

1963. Sulfonated testosterone transport
   5alpha-Dihydrotestosterone sulfate [cytosol] <-> 5alpha-Dihydrotestosterone sulfate [extracellular space]

1964. Xenobiotic transport
   5homeprazole c [extracellular space] <-> 5homeprazole c [cytosol]

1965. 5-Hydroxy-L-Tryptophan Secretion via Secretory Vesicle (ATP Driven)
   5-Hydroxy-L-tryptophan [cytosol] + ATP [cytosol] + H2O [cytosol] -> 5-Hydroxy-L-tryptophan [extracellular space] + ADP [cytosol] + H+ [cytosol] + Phosphate [cytosol]
   Genes: SLC18A1 or SLC18A2

1966. Hydroxylated testosterone transport
   6 beta hydroxy testosterone [cytosol] <-> 6 beta hydroxy testosterone [extracellular space]

1967. Acetyl-coa transport
   Acetyl-CoA [cytosol] <-> Acetyl-CoA [golgi apparatus]
   Genes: SLC33A1

1968. Blood group intracellular transport
   Type IIIA glycolipid [extracellular space] <-> Type IIIA glycolipid [cytosol]

1969. ACN13ACNGALGBSIDEte
   Sialyl (1,3) sialyl (2,6) galactosylgloboside (homo sapiens) [cytosol] <-> Sialyl (1,3) sialyl (2,6) galactosylgloboside (homo sapiens) [extracellular space]

1970. ACN23ACNGALGBSIDEte
   Sialyl (2,3) sialyl (2,6) galactosylgloboside (homo sapiens) [cytosol] <-> Sialyl (2,3) sialyl (2,6) galactosylgloboside (homo sapiens) [extracellular space]

1971. Blood group intracellular transport
   3',8'-LD1 [extracellular space] <-> 3',8'-LD1 [cytosol]

1972. ACNACNGALGBSIDEte
   Disialyl galactosylgloboside (homo sapiens) [cytosol] <-> Disialyl galactosylgloboside (homo sapiens) [extracellular space]

1973. Xenobiotic transport
   Aflatoxin c [extracellular space] <-> Aflatoxin c [cytosol]

1974. Androsterone transport
   Andrstrn c [extracellular space] <-> Andrstrn c [cytosol]

1975. Xenobiotic transport
   Alpha-Pinene-oxide [extracellular space] <-> Alpha-Pinene-oxide [cytosol]

1976. Xenobiotic transport
   (+)-alpha-Pinene [extracellular space] <-> (+)-alpha-Pinene [cytosol]

1977. Aquacob(III)alamin uptake
   Aquacob(III)alamin [extracellular space] -> Aquacob(III)alamin [cytosol]

1978. Benzoate transport (diffusion)
   Benzoate [extracellular space] <-> Benzoate [cytosol]

1979. Xenobiotic transport
   (-)-trans-carveol [extracellular space] <-> (-)-trans-carveol [cytosol]

1980. Cys-Gly transport in via proton symport
   Cys Gly [extracellular space] + 2 H+ [extracellular space] -> Cys Gly [cytosol] + 2 H+ [cytosol]
   Genes: SLC15A2

1981. CO transporter via diffusion
   Carbon monoxide [cytosol] <-> Carbon monoxide [extracellular space]

1982. Xenobiotic transport
   Coumarin; 2H-1-Benzopyran-2-one [extracellular space] <-> Coumarin; 2H-1-Benzopyran-2-one [cytosol]

1983. Corticosterone transport
   Corticosterone [extracellular space] <-> Corticosterone [cytosol]

1984. Cytosine transport via facilated diffusion
   Cytosine [extracellular space] <-> Cytosine [cytosol]
   Genes: SLC29A2

1985. Chondroitin sulfate A transport, golgi to extracellular
   Chondroitin sulfate A (GalNAc4S-GlcA) proteoglycan [golgi apparatus] -> Chondroitin sulfate A (GalNAc4S-GlcA) proteoglycan [extracellular space]

1986. Chondroitin sulfate B transport, golgi to extracellular
   Chondroitin sulfate B / dermatan sulfate (IdoA2S-GalNAc4S) proteoglycan [golgi apparatus] -> Chondroitin sulfate B / dermatan sulfate (IdoA2S-GalNAc4S) proteoglycan [extracellular space]

1987. Chondroitin sulfate E transport, golgi to extracellular
   Chondroitin sulfate E (GalNAc4,6diS-GlcA) proteoglycan [golgi apparatus] -> Chondroitin sulfate E (GalNAc4,6diS-GlcA) proteoglycan [extracellular space]

1988. Cytidine transport in via sodium symport
   Cytidine [extracellular space] + Sodium [extracellular space] -> Cytidine [cytosol] + Sodium [cytosol]
   Genes: SLC28A1 or SLC28A1 or SLC28A3

1989. D-3-amino-isobutyrate transport
   D-3-Amino-isobutanoate [cytosol] -> D-3-Amino-isobutanoate [extracellular space]

1990. Diacylglycerol Transport
   Diacylglycerol (homo sapiens) [extracellular space] <-> Diacylglycerol (homo sapiens) [cytosol]

1991. DEBRISOQUINEt
   Debrisoquine c [extracellular space] <-> Debrisoquine c [cytosol]
   Genes: SLC22A2 or SLC22A2

1992. Dehydroascorbate transport (uniport)
   Dehydroascorbate [extracellular space] <-> Dehydroascorbate [cytosol]
   Genes: SLC2A3 or SLC2A1 or SLC2A4

1993. Dopamine 3-0-sulfate transport (diffusion)
   Dopamine 3-O-sulfate [cytosol] -> Dopamine 3-O-sulfate [extracellular space]

1994. Deoxyribose transport via diffusion
   Deoxyribose [extracellular space] <-> Deoxyribose [cytosol]

1995. Xenobiotic transport
   8,9 epxoy aflatoxin B1 [extracellular space] <-> 8,9 epxoy aflatoxin B1 [cytosol]

1996. Xenobiotic transport
   Hydroxylated ebastine [extracellular space] <-> Hydroxylated ebastine [cytosol]

1997. 25-hydroxyvitamin D2 transport from cytoplasm
   25-Hydroxyvitamin D2 [cytosol] -> 25-Hydroxyvitamin D2 [extracellular space]

1998. Concentrative Nucleoside Transporter (CNT) TCDB:2.A.41.2.3
   Deoxyuridine [extracellular space] + Sodium [extracellular space] -> Deoxyuridine [cytosol] + Sodium [cytosol]
   Genes: SLC28A1 or SLC28A3

1999. Concentrative Nucleoside Transporter (CNT) TCDB:2.A.41.2.4
   Deoxyinosine [extracellular space] + Sodium [extracellular space] -> Deoxyinosine [cytosol] + Sodium [cytosol]
   Genes: SLC28A2 or SLC28A3

2000. L-ascorbate transport via proton symport (1:2 ascb/na ratio)
   L-Ascorbate [extracellular space] + 2 Sodium [extracellular space] -> L-Ascorbate [cytosol] + 2 Sodium [cytosol]
   Genes: SLC23A1

2001. Phosphate transport in/out via Na+ symporter
   1.5 Sodium [extracellular space] + Phosphate [extracellular space] <-> 1.5 Sodium [cytosol] + Phosphate [cytosol]
   Genes: SLC20A1 or SLC20A2

2002. Transport of L-Ascorbate by SVCT1 or SVCT2 transporter
   L-Ascorbate [extracellular space] + ATP [cytosol] + H2O [cytosol] + 2 Sodium [extracellular space] -> ADP [cytosol] + L-Ascorbate [cytosol] + H+ [cytosol] + 2 Sodium [cytosol] + Phosphate [cytosol]
   Genes: SLC23A1 or SLC23A2

2003. Transport of Glycyl-glycine by the apical PEPT1 amino acid transporters across the brush border cells of the enterocytes of the intestine and renal cells
   Glycylglycine [extracellular space] -> Glycylglycine [cytosol]
   Genes: SLC15A1

2004. Transport of Glycylsarcosine by the apical PEPT1 amino acid transporters across the brush border cells of the enterocytes of the intestine, renal cells and brain.
   Glycylsarcosine [extracellular space] + H+ [extracellular space] -> Glycylsarcosine [cytosol] + H+ [cytosol]
   Genes: SLC15A1

2005. Ferric iron uptake, plasma membrane
   Iron (Fe3+) [cytosol] -> Iron (Fe3+) [extracellular space]
   Genes: SLC40A1

2006. Acid phosphatase  extracellular  secreted, EC 3.1.3.102, 3.1.3.2
   FMN + H2O -> Phosphate + Riboflavin  (extracellular space)
   Genes: ACP1 or ACP1 or ACP1 or ALPI

2007. Riboflavin transport (ATP dependent)
   ATP [cytosol] + H2O [cytosol] + Riboflavin [extracellular space] -> ADP [cytosol] + H+ [cytosol] + Phosphate [cytosol] + Riboflavin [cytosol]
   Genes: SLC52A3

2008. Riboflavin transport out (ATP dependent)
   ATP [cytosol] + H2O [cytosol] + Riboflavin [cytosol] -> ADP [cytosol] + H+ [cytosol] + Phosphate [cytosol] + Riboflavin [extracellular space]
   Genes: SLC52A2 or SLC52A1

2009. Postulated transport reaction
   Riboflavin [extracellular space] <-> Riboflavin [cytosol]

2010. Inosine transport in via sodium (1:2) symport
   Inosine [extracellular space] + 2 Sodium [extracellular space] -> Inosine [cytosol] + 2 Sodium [cytosol]
   Genes: SLC28A3

2011. CAMP transport (ATP-dependent)
   ATP [cytosol] + CAMP [cytosol] + H2O [cytosol] -> ADP [cytosol] + CAMP [extracellular space] + H+ [cytosol] + Phosphate [cytosol]
   Genes: ABCC4 or ABCC5 or ABCC5 or ABCC11

2012. Cholesterol efflux (ATP depedent)
   ATP [cytosol] + Chsterol c [cytosol] + H2O [cytosol] -> ADP [cytosol] + Chsterol c [extracellular space] + H+ [cytosol] + Phosphate [cytosol]
   Genes: ABCA1 or (ABCG5 and ABCG8)

2013. Transport of Cis-Aconitate, Extracellular
   Cis-aconitate(3-); (1Z)-prop-1-ene-1,2,3-tricarboxylat [cytosol] + 3 Sodium [cytosol] <-> Cis-aconitate(3-); (1Z)-prop-1-ene-1,2,3-tricarboxylat [extracellular space] + 3 Sodium [extracellular space]

2014. Secretion of 3-Methyl-Thio-Propionate
   3 Methylthiopropionate C4H7O2S [cytosol] -> 3 Methylthiopropionate C4H7O2S [extracellular space]

2015. Transport of Tetradecanoyl Carnitine, Sodium Symport
   Sodium [cytosol] + Tetradecanoyl carnitine [cytosol] <-> Sodium [extracellular space] + Tetradecanoyl carnitine [extracellular space]

2016. Transport of Phosphatidylcholine
   Phosphatidylcholine (homo sapiens) [cytosol] -> Phosphatidylcholine (homo sapiens) [extracellular space]

2017. D sorbitol transport via passive diffusion
   D-Sorbitol [extracellular space] -> D-Sorbitol [cytosol]

2018. Transport of 3- (4-Hydroxyphenyl)Lactate
   3 4 Hydroxyphenyl lactate [cytosol] + H+ [cytosol] <-> 3 4 Hydroxyphenyl lactate [extracellular space] + H+ [extracellular space]

2019. Transport of 3-Hydroxy-2-Methylpropanoate, Diffusion
   3-Hydroxy-2-methylpropanoate [cytosol] <-> 3-Hydroxy-2-methylpropanoate [extracellular space]

2020. Diffusion of 4-Acetamidobutanoate
   4 Acetamidobutanoate [extracellular space] <-> 4 Acetamidobutanoate [cytosol]

2021. Transport of 4- (Trimethylammonio)Butanoate, Sodium Symport
   4-Trimethylammoniobutanoate [cytosol] + Sodium [cytosol] <-> 4-Trimethylammoniobutanoate [extracellular space] + Sodium [extracellular space]

2022. Transport of 4- (Trimethylammonio)Butanoate, Proton Symport
   4-Trimethylammoniobutanoate [cytosol] + H+ [cytosol] <-> 4-Trimethylammoniobutanoate [extracellular space] + H+ [extracellular space]

2023. Hydrolysis of Cholesterol Ester by Cholesterol Esterase
   H2O + Cholesterol ester (from FULLR2) -> Rtotal c + Chsterol c + H+  (extracellular space)
   Genes: LIPA

2024. Uptake of Rtotal by enterocytes
   Rtotal c [extracellular space] + ATP [cytosol] + CoA [cytosol] -> Rtotalcoa c [cytosol] + AMP [cytosol] + Diphosphate [cytosol]
   Genes: SLC27A4

2025. RTOTAL transport
   Rtotal c [extracellular space] <-> Rtotal c [cytosol]

2026. Transport of 5(S)-HPETE, Active Transport
   5-Hydroperoxy-6-trans-8,11,14-cis-eicosatetraenoate [cytosol] + ATP [cytosol] + H2O [cytosol] -> 5-Hydroperoxy-6-trans-8,11,14-cis-eicosatetraenoate [extracellular space] + ADP [cytosol] + H+ [cytosol] + Phosphate [cytosol]

2027. Transport of 5(S)-HPETE, Diffusion
   5-Hydroperoxy-6-trans-8,11,14-cis-eicosatetraenoate [cytosol] <-> 5-Hydroperoxy-6-trans-8,11,14-cis-eicosatetraenoate [extracellular space]

2028. Transport of Cholesta-5, 7-Dien-3Beta-Ol, Active Transport
   Cholesta-5,7-dien-3beta-ol [cytosol] + ATP [cytosol] + H2O [cytosol] -> Cholesta-5,7-dien-3beta-ol [extracellular space] + ADP [cytosol] + H+ [cytosol] + Phosphate [cytosol]

2029. D-Arabitol Transport via Diffusion
   D-Arabitol [extracellular space] <-> D-Arabitol [cytosol]

2030. D-arabinitol transport in via proton symporter
   D-Arabitol [extracellular space] + H+ [extracellular space] <-> D-Arabitol [cytosol] + H+ [cytosol]

2031. Intracellular Transport of Acetyl-Lysine
   Acetyl-L-Lysine [mitochondria] <-> Acetyl-L-Lysine [cytosol]

2032. Transport of Acetyl-Lysine, Extracellular
   Acetyl-L-Lysine [cytosol] <-> Acetyl-L-Lysine [extracellular space]

2033. Transport of Adipic Acid, Diffusion
   Adipic acid; hexane-1,6-dioic acid [cytosol] <-> Adipic acid; hexane-1,6-dioic acid [extracellular space]

2034. Secretion of 2-Hydroxyadipic Acid
   2-Hydroxyadipic Acid [cytosol] <-> 2-Hydroxyadipic Acid [extracellular space]

2035. Allantoin irreversible uniport
   Allantoin [extracellular space] <-> Allantoin [cytosol]

2036. Transport of S-Adenosyl-L-Methionine, Paracellular Transport
   S-Adenosyl-L-methionine [cytosol] <-> S-Adenosyl-L-methionine [extracellular space]

2037. Thymidine transport (1:2 Na/Thymd cotransport)
   2 Sodium [extracellular space] + Thymidine [extracellular space] -> 2 Sodium [cytosol] + Thymidine [cytosol]
   Genes: SLC28A3

2038. Transport of 4-methyl-2-oxopentanoate
   4-Methyl-2-oxopentanoate [extracellular space] <-> 4-Methyl-2-oxopentanoate [cytosol]

2039. Transport of Glyceraldehyde
   D-Glyceraldehyde [extracellular space] + Sodium [extracellular space] <-> D-Glyceraldehyde [cytosol] + Sodium [cytosol]

2040. Transport of 2-Phospho-D-Glycerate
   D-Glycerate 2-phosphate [extracellular space] <-> D-Glycerate 2-phosphate [cytosol]

2041. Transport of Choline Phosphate
   Choline phosphate [extracellular space] <-> Choline phosphate [cytosol]

2042. Transport of Cystine
   L-Cystathionine [extracellular space] <-> L-Cystathionine [cytosol]

2043. Transport of dCMP
   DCMP [extracellular space] <-> DCMP [cytosol]

2044. Transport of Dihydroxyacetone Phosphate
   Dihydroxyacetone phosphate [extracellular space] <-> Dihydroxyacetone phosphate [cytosol]

2045. Transport of Isocitrate
   Isocitrate [extracellular space] <-> Isocitrate [cytosol]

2046. Transport of L-2-Aminoadipate
   L 2 Aminoadipate [extracellular space] <-> L 2 Aminoadipate [cytosol]

2047. Transport of XMP
   Xanthosine 5'-phosphate [extracellular space] <-> Xanthosine 5'-phosphate [cytosol]

2048. Transport of Xanthosine
   Xanthosine [extracellular space] <-> Xanthosine [cytosol]

2049. Transport of UDP-Glucuronate
   UDP-D-glucuronate [extracellular space] <-> UDP-D-glucuronate [cytosol]

2050. Transport of IMP
   IMP [extracellular space] <-> IMP [cytosol]

2051. Transport of Nicotinate D-Ribonucleotide
   Nicotinate D-ribonucleotide [extracellular space] <-> Nicotinate D-ribonucleotide [cytosol]

2052. Transport of Orotidylic Acid
   Orotidine 5'-phosphate [extracellular space] <-> Orotidine 5'-phosphate [cytosol]

2053. Transport of D-Glycerate, Diffusion
   (R)-Glycerate [cytosol] <-> (R)-Glycerate [extracellular space]

2054. 3-(3-hydroxyphenyl)propionate transport via proton symport, reversible
   3-(3-hydroxy-phenyl)propionate [extracellular space] + H+ [extracellular space] <-> 3-(3-hydroxy-phenyl)propionate [cytosol] + H+ [cytosol]

2055. Transport of Hexanoate, Cytosol
   Hexanoyl-CoA (n-C6:0CoA) [cytosol] <-> Hexanoyl-CoA (n-C6:0CoA) [extracellular space]

2056. Transport of Indole-3-Acetate
   Indole 3 acetate [cytosol] <-> Indole 3 acetate [extracellular space]

2057. Transport of (R)-Mevalonate
   R Mevalonate [cytosol] <-> R Mevalonate [extracellular space]

2058. Transport of N-Acetyl-L-Aspartate
   N-Acetyl-L-aspartate [cytosol] + 3 Sodium [cytosol] <-> N-Acetyl-L-aspartate [extracellular space] + 3 Sodium [extracellular space]

2059. Transport of Oxaloacetate, Proton Symport
   H+ [cytosol] + Oxaloacetate [cytosol] <-> H+ [extracellular space] + Oxaloacetate [extracellular space]

2060. Transport of Phenylacetate by Diffusion
   Phenylacetic acid [cytosol] <-> Phenylacetic acid [extracellular space]

2061. Transport of Erythro-5-Hydroxy-L-Lysinium, Diffusion
   Procollagen 5-hydroxy-L-lysine [cytosol] <-> Procollagen 5-hydroxy-L-lysine [extracellular space]

2062. Transport of L-Saccharopinate, Extracellular
   L Saccharopine [cytosol] <-> L Saccharopine [extracellular space]

2063. Transport of Sebacic Acid by Diffusion
   Sebacicacid [cytosol] <-> Sebacicacid [extracellular space]

2064. Transport of Suberic Acid by Diffusion
   Suberic acid [cytosol] <-> Suberic acid [extracellular space]

2065. Transport of L-Threonate by Active Transport
   ATP [cytosol] + H2O [cytosol] + L-Threonate [cytosol] -> ADP [cytosol] + H+ [cytosol] + Phosphate [cytosol] + L-Threonate [extracellular space]

2066. Transport of N6, N6, N6-Trimethyl-L-Lysine, Diffusion
   N6,N6,N6-Trimethyl-L-lysine [cytosol] <-> N6,N6,N6-Trimethyl-L-lysine [extracellular space]

2067. Active Transport of Tetradecenoate (N-C14:1)
   ATP [cytosol] + H2O [cytosol] + Tetradecenoate (n-C14:1) [cytosol] -> ADP [cytosol] + H+ [cytosol] + Phosphate [cytosol] + Tetradecenoate (n-C14:1) [extracellular space]

2068. Transport of Deoxycholate
   ATP [cytosol] + Deoxycholate [cytosol] + H2O [cytosol] -> ADP [cytosol] + Deoxycholate [extracellular space] + H+ [cytosol] + Phosphate [cytosol]
   Genes: ABCB11 or ABCC3 or ABCC11

2069. Transport of 5(S)-HETE, Active Transport
   5(S)-HETE [cytosol] + ATP [cytosol] + H2O [cytosol] -> 5(S)-HETE [extracellular space] + ADP [cytosol] + H+ [cytosol] + Phosphate [cytosol]

2070. Transport of Lipoxin B4, Proton Symport
   Lipoxin B4(1-) [cytosol] + H+ [cytosol] <-> Lipoxin B4(1-) [extracellular space] + H+ [extracellular space]

2071. Transport of Urocanate
   Urocanate [cytosol] <-> Urocanate [extracellular space]

2072. Transport of Acetyl Isoleucine, Extracellular
   Acetyl Isoleucine (Chemspider Id: 9964364) [cytosol] <-> Acetyl Isoleucine (Chemspider Id: 9964364) [extracellular space]

2073. Transport of Acetyl Leucine, Extracellular
   N-Acetylleucine [cytosol] <-> N-Acetylleucine [extracellular space]

2074. Transport of 5, 6-EET, Active Transport
   5,6-EET [cytosol] + ATP [cytosol] + H2O [cytosol] -> 5,6-EET [extracellular space] + ADP [cytosol] + H+ [cytosol] + Phosphate [cytosol]

2075. Transport of 8, 9-EET, Diffusion
   8,9-EET [cytosol] <-> 8,9-EET [extracellular space]

2076. Transport of 8, 9-EET, Active Transport
   8,9-EET [cytosol] + ATP [cytosol] + H2O [cytosol] -> 8,9-EET [extracellular space] + ADP [cytosol] + H+ [cytosol] + Phosphate [cytosol]

2077. Transport of 9 (10)-Epome, Active Transport
   9(10)-EpOME [cytosol] + ATP [cytosol] + H2O [cytosol] -> 9(10)-EpOME [extracellular space] + ADP [cytosol] + H+ [cytosol] + Phosphate [cytosol]

2078. Transport of 9 (10)-Epome, Diffusion
   9(10)-EpOME [cytosol] <-> 9(10)-EpOME [extracellular space]

2079. Transport of 6-Oxo-Prostaglandin F1Alpha, Intracellular
   6-oxo-prostaglandin F1alpha [endoplasmic reticulum] <-> 6-oxo-prostaglandin F1alpha [cytosol]

2080. Transport of 5Beta-Cholestane-3Alpha, 7Alpha, 12Alpha, 24S, 25-Pentol, Active Transport
   5beta-cholestane-3alpha,7alpha,12alpha,24S,25-pentol [cytosol] + ATP [cytosol] + H2O [cytosol] -> 5beta-cholestane-3alpha,7alpha,12alpha,24S,25-pentol [extracellular space] + ADP [cytosol] + H+ [cytosol] + Phosphate [cytosol]
   Genes: ABCB11 or ABCC3 or ABCC11

2081. Active Transport of 8-Dehydrocholesterol
   8-dehydrocholesterol; 3beta-Cholesta-5,8-dien-3-ol [cytosol] + ATP [cytosol] + H2O [cytosol] -> 8-dehydrocholesterol; 3beta-Cholesta-5,8-dien-3-ol [extracellular space] + ADP [cytosol] + H+ [cytosol] + Phosphate [cytosol]

2082. Transport of 8-Dehydrocholesterol, Diffusion
   8-dehydrocholesterol; 3beta-Cholesta-5,8-dien-3-ol [cytosol] <-> 8-dehydrocholesterol; 3beta-Cholesta-5,8-dien-3-ol [extracellular space]

2083. Transport of 6-Trans-Leukotriene B4, Active Transport
   6-trans-leukotriene B4 [cytosol] + ATP [cytosol] + H2O [cytosol] -> 6-trans-leukotriene B4 [extracellular space] + ADP [cytosol] + H+ [cytosol] + Phosphate [cytosol]

2084. Transport of Cis, Cis-11, 14-Eicosadienoyl Coenzyme A, Active Transport
   ATP [cytosol] + Cis,Cis-11,14-Eicosadienoic Acid [cytosol] + H2O [cytosol] -> ADP [cytosol] + Cis,Cis-11,14-Eicosadienoic Acid [extracellular space] + H+ [cytosol] + Phosphate [cytosol]

2085. Transport of Androsterone Sulfate
   Androsterone Sulfate [cytosol] <-> Androsterone Sulfate [extracellular space]

2086. Extracellular Transport of Cortisone
   Cortsn r [cytosol] <-> Cortsn r [extracellular space]

2087. Transport of AlaArgGly, Extracellular
   Alanyl-Arginyl-Glycine [extracellular space] + H+ [extracellular space] <-> Alanyl-Arginyl-Glycine [cytosol] + H+ [cytosol]
   Genes: SLC15A1 or SLC15A2

2088. Transport of AlaAsnLeu, Extracellular
   Alanyl-Asparaginyl-Leucine [extracellular space] + H+ [extracellular space] <-> Alanyl-Asparaginyl-Leucine [cytosol] + H+ [cytosol]
   Genes: SLC15A1 or SLC15A2

2089. Transport of AlaHisAla, Extracellular
   Alanyl-Histidyl-Alanine [extracellular space] + H+ [extracellular space] <-> Alanyl-Histidyl-Alanine [cytosol] + H+ [cytosol]
   Genes: SLC15A1 or SLC15A2

2090. Transport of ArgCysGly, Extracellular
   Arginyl-Cystinyl-Glycine [extracellular space] + H+ [extracellular space] <-> Arginyl-Cystinyl-Glycine [cytosol] + H+ [cytosol]
   Genes: SLC15A1 or SLC15A2

2091. Transport of ArgGluGlu, Extracellular
   Arginyl-Glutamyl-Glutamate [extracellular space] + H+ [extracellular space] <-> Arginyl-Glutamyl-Glutamate [cytosol] + H+ [cytosol]
   Genes: SLC15A1 or SLC15A2

2092. Transport of ArgGlyGly, Extracellular
   Arginyl-Glycyl-Glycine [extracellular space] + H+ [extracellular space] <-> Arginyl-Glycyl-Glycine [cytosol] + H+ [cytosol]
   Genes: SLC15A1 or SLC15A2

2093. Transport of ArgLeuPhe, Extracellular
   Arginyl-Leucyl-Phenylalanine [extracellular space] + H+ [extracellular space] <-> Arginyl-Leucyl-Phenylalanine [cytosol] + H+ [cytosol]
   Genes: SLC15A1 or SLC15A2

2094. Transport of ArgLysAsp, Extracellular
   Arginyl-Lysyl-Aspartate [extracellular space] + H+ [extracellular space] <-> Arginyl-Lysyl-Aspartate [cytosol] + H+ [cytosol]
   Genes: SLC15A1 or SLC15A2

2095. Transport of ArgPheArg, Extracellular
   Arginyl-Phenylalanine-Arginine [extracellular space] + H+ [extracellular space] <-> Arginyl-Phenylalanine-Arginine [cytosol] + H+ [cytosol]
   Genes: SLC15A1 or SLC15A2

2096. Transport of ArgSerSer, Extracellular
   Arginyl-Seryl-Serine [extracellular space] + H+ [extracellular space] <-> Arginyl-Seryl-Serine [cytosol] + H+ [cytosol]
   Genes: SLC15A1 or SLC15A2

2097. Transport of ArgtyrVal, Extracellular
   Argtyrval [extracellular space] + H+ [extracellular space] <-> Argtyrval [cytosol] + H+ [cytosol]
   Genes: SLC15A1 or SLC15A2

2098. Transport of ArgValCys, Extracellular
   Arginyl-Valyl-Cysteine [extracellular space] + H+ [extracellular space] <-> Arginyl-Valyl-Cysteine [cytosol] + H+ [cytosol]
   Genes: SLC15A1 or SLC15A2

2099. Transport of ArgValTrp, Extracellular
   Arginyl-Valyl-Tryptophan [extracellular space] + H+ [extracellular space] <-> Arginyl-Valyl-Tryptophan [cytosol] + H+ [cytosol]
   Genes: SLC15A1 or SLC15A2

2100. Transport of AsnCysCys, Extracellular
   Asparaginyl-Cysteinyl-Cysteine [extracellular space] + H+ [extracellular space] <-> Asparaginyl-Cysteinyl-Cysteine [cytosol] + H+ [cytosol]
   Genes: SLC15A1 or SLC15A2

2101. Transport of AsnMetPro, Extracellular
   Asparaginyl-Methionyl-Proline [extracellular space] + H+ [extracellular space] <-> Asparaginyl-Methionyl-Proline [cytosol] + H+ [cytosol]
   Genes: SLC15A1 or SLC15A2

2102. Transport of AsnPheAsp, Extracellular
   Asparaginyl-Phenylalanyl-Aspartate [extracellular space] + H+ [extracellular space] <-> Asparaginyl-Phenylalanyl-Aspartate [cytosol] + H+ [cytosol]
   Genes: SLC15A1 or SLC15A2

2103. Transport of AsnPheCys, Extracellular
   Asparaginyl-Phenylalanyl-Cysteine [extracellular space] + H+ [extracellular space] <-> Asparaginyl-Phenylalanyl-Cysteine [cytosol] + H+ [cytosol]
   Genes: SLC15A1 or SLC15A2

2104. Transport of AsntyrGly, Extracellular
   Asparaginyl-Tyrosyl-Glycine [extracellular space] + H+ [extracellular space] <-> Asparaginyl-Tyrosyl-Glycine [cytosol] + H+ [cytosol]
   Genes: SLC15A1 or SLC15A2